Glycolysis in Salmonella schwarzengrund (strain CVM19633)

Class: Carbohydrate degradation

Sub-pathway: D-glyceraldehyde 3-phosphate and glycerone phosphate from D-glucose
Step 2 of 4: Glucose-6-phosphate isomerase, gene pgi (SeSA_A4412), UniProt B4TQN8, EC 5.3.1.9
  alpha-D-glucose 6-phosphate = beta-D-fructose 6-phosphate [RHEA:11816]
  Location: Cytoplasm
  Function: Catalyzes the reversible isomerization of glucose-6-phosphate to fructose-6-phosphate.
  Evidence for the pathway: by sequence model
Step 3 of 4: ATP-dependent 6-phosphofructokinase, gene pfkA (SeSA_A4279), UniProt B4TPS6, EC 2.7.1.11
  beta-D-fructose 6-phosphate + ATP = beta-D-fructose 1,6-bisphosphate + ADP + H(+) [RHEA:16109]
  Cofactors: Mg(2+)
  Regulation: Allosterically activated by ADP and other diphosphonucleosides, and allosterically inhibited by phosphoenolpyruvate.
  Location: Cytoplasm
  Function: Catalyzes the phosphorylation of D-fructose 6-phosphate to fructose 1,6-bisphosphate by ATP, the first committing step of glycolysis.
  Evidence for the pathway: by sequence model

Sub-pathway: D-glyceraldehyde 3-phosphate from glycerone phosphate
Step 1 of 1: Triosephosphate isomerase, gene tpiA (SeSA_A4297), UniProt B4TPU2, EC 5.3.1.1
  D-glyceraldehyde 3-phosphate = dihydroxyacetone phosphate [RHEA:18585]
  Location: Cytoplasm
  Evidence for the pathway: by sequence model

Sub-pathway: pyruvate from D-glyceraldehyde 3-phosphate
Step 2 of 5: Phosphoglycerate kinase, gene pgk (SeSA_A3242), UniProt B4TV38, EC 2.7.2.3
  (2R)-3-phosphoglycerate + ATP = (2R)-3-phospho-glyceroyl phosphate + ADP [RHEA:14801]
  Location: Cytoplasm
  Evidence for the pathway: by sequence model
Step 3 of 5: 2,3-bisphosphoglycerate-dependent phosphoglycerate mutase, gene gpmA (SeSA_A0922), UniProt B4TQR7, EC 5.4.2.11
  (2R)-2-phosphoglycerate = (2R)-3-phosphoglycerate [RHEA:15901]
  Function: Catalyzes the interconversion of 2-phosphoglycerate and 3-phosphoglycerate.
  Evidence for the pathway: by sequence model
Step 3 of 5: Probable phosphoglycerate mutase GpmB, gene gpmB (SeSA_A4836), UniProt B4TU55, EC 5.4.2.-
  (2R)-2-phosphoglycerate = (2R)-3-phosphoglycerate [RHEA:15901]
  Evidence for the pathway: by sequence model
Step 4 of 5: Enolase, gene eno (SeSA_A3110), UniProt B4TTY5, EC 4.2.1.11
  (2R)-2-phosphoglycerate = phosphoenolpyruvate + H2O [RHEA:10164]
  Cofactors: Mg(2+)
  Location: Cytoplasm. Secreted. Cell surface
  Function: Catalyzes the reversible conversion of 2-phosphoglycerate (2-PG) into phosphoenolpyruvate (PEP). It is essential for the degradation of carbohydrates via glycolysis.
  Evidence for the pathway: by sequence model
